# KinABCDE-Spo0FA (sporulation control) two-component regulatory system
KEGG module M00485
Type: Functional set
This entry has been withdrawn from the current release.

Required orthologs, block by block
Step 1: two-component system, sporulation sensor kinase A (kinA, K02491)
Step 2: two-component system, sporulation sensor kinase B (kinB, K07697)
Step 3: two-component system, sporulation sensor kinase C (kinC, K07698)
Step 4: two-component system, sporulation sensor kinase D (kinD, K13532)
Step 5: two-component system, sporulation sensor kinase E (kinE, K13533)
Step 6: two-component system, response regulator, stage 0 sporulation protein F (spo0F, K02490)
Step 7: two-component system, response regulator, stage 0 sporulation protein A (spo0A, K07699)

Logical definition
K02491 K07697 K07698 K13532 K13533 K02490 K07699
